A compound

[Reactions]
- Cysteinyldopa <=> this compound (R08849)

[Pathways]
- Tyrosine metabolism (map00350)

The compound described above: Phaeomelanin
KEGG compound C17936

[Cross-references]
- CAS: 12627-61-1
- PubChem: 96024157
- ChEBI: 81393
